RHEA:86267: [protein]-disulfide + 2 L-cysteine = [protein]-dithiol + L-cystine

Left side:
- [protein]-disulfide: GENERIC:10593; reactive part L-cystine residue (CHEBI:50058)
- 2 x L-cysteine [L-cysteine zwitterion]: CHEBI:35235; formula C3H7NO2S, charge 0; SMILES [NH3+][C@@H](CS)C(=O)[O-]
Right side:
- [protein]-dithiol: GENERIC:10594; reactive part L-cysteine residue (CHEBI:29950, position C1); reactive part L-cysteine residue (CHEBI:29950, position C2)
- L-cystine [L-cystine zwitterion]: CHEBI:35491; formula C6H12N2O4S2, charge 0; SMILES [NH3+][C@@H](CSSC[C@H]([NH3+])C(=O)[O-])C(=O)[O-]
Reaction SMILES (left to right): *N[C@@H](CSSC[C@H](N*)C(*)=O)C(*)=O.[NH3+][C@@H](CS)C(=O)[O-].[NH3+][C@@H](CS)C(=O)[O-]>>*N[C@@H](CS)C(*)=O.*N[C@@H](CS)C(*)=O.[NH3+][C@@H](CSSC[C@H]([NH3+])C(=O)[O-])C(=O)[O-]
Status: approved, chemically balanced.

Enzymes curated in Swiss-Prot (6 proteins, 6 organisms):
- Carassius auratus (Goldfish): ifi30, Gamma-interferon-inducible lysosomal thiol reductase (E7E2N8; physiological direction left-to-right; experimental; PMID:25447639)
- Danio rerio (Zebrafish) (Brachydanio rerio): ifi30a, Gamma-interferon-inducible lysosomal thiol reductase (Q5XJN2; physiological direction left-to-right; experimental; PMID:22982335)
- Homo sapiens (Human): IFI30, Gamma-interferon-inducible lysosomal thiol reductase (P13284; physiological direction left-to-right; experimental; PMID:10852914, PMID:10639150)
- Bos taurus (Bovine): IFI30, Gamma-interferon-inducible lysosomal thiol reductase (A6QPN6; physiological direction left-to-right; by similarity)
- Rattus norvegicus (Rat): Ifi30, Gamma-interferon-inducible lysosomal thiol reductase (Q499T2; physiological direction left-to-right; by similarity)
- Sus scrofa (Pig): IFI30, Gamma-interferon-inducible-lysosomal thiol reductase (B3SP85; physiological direction left-to-right; by similarity)

Literature: PMID:10852914
